Pathway figure: Distinct transcriptional signature of antidepressant response in hippocampal dentate gyrus granule cells
Paper: A distinct transcriptional signature of antidepressant response in hippocampal dentate gyrus granule cells. David P. Herzog, et al. Transl Psychiatry. 2021;11:4. PMC7791134, F3
Candidate Homo sapiens genes, from OCR of the figure and alias matching: TACR1, CHRM5, FNDC1, TACR3, HTR2C, PDE11A, TRHR, AVP, RAMP3, TRH, ADCYAP1, ZCCHC12, PNCK, GNG4, GART, ECEL1, TMEM215, TMIE, ADAM33, RRM2, PBK, CDK1, ASPM, UBE2C, KIF11, CCNB1, COL1A1, BUB1B, BUB1, AURKB, ESCO2, NDC80, HMMR, BIRC5, MAK, KIF2C, SPC25, NUF2, CEP55, PRND, CENPT, MELK, ERCC6L, ECT2, CDCA2

Caption: A Upregulated response clusters: in a good vs poor responder comparison of dentate gyrus transcriptomes, we plotted all 117 upregulated genes and performed a kmeans clustering cluster analysis. We could detect two response-associated clusters (blue and green), and we showed their respective protein–protein interaction (PPI) profile (average local clustering coefficient: 0.304, PPI enrichment p value: <1.0e−16, n = 19). B Downregulated response clusters: in a good vs poor responder comparison of dentate gyrus samples, we plotted all 94 downregulated genes and performed a kmeans clustering cluster analysis. We could detect two response-associated clusters (blue and green) and we revealed their respective protein–protein interaction (PPI) profile (average local clustering coefficient: 0.528, PPI enrichment p value: <1.0e−16, n = 19). Insets show higher magnification of the most interesting clusters for improved visualization.
